MNXR205223: reaction in the MetaNetX namespace

Reaction: GDP + (Gal)4 (Glc)1 (GlcNAc)3 (LFuc)2 (Cer)1 = GDP-L-fucose + molybdopterin
Not balanced or not checked.
Compounds:
- GDP (MNXM1103285; chebi:58189), C10H12N5O11P2, charge -3, SMILES NC1=NC2=C(N=CN2[C@@H]2O[C@H](COP(=O)([O-])OP(=O)([O-])[O-])[C@@H](O)[C@H]2O)C(=O)N1
- (Gal)4 (Glc)1 (GlcNAc)3 (LFuc)2 (Cer)1 (MNXM1563768; vmhM:M01881), C25H39N5O29P5*3, charge 0, SMILES [*][C@@H]1O[C@H](COP(=O)(O)O[C@H]2[C@@H](O)[C@H]([*])O[C@@H]2COP(=O)(O)O[C@H]2[C@@H](O)[C@H]([*])O[C@@H]2COP(=O)(O)OP(=O)(O)OP(=O)(O)OC[C@H]2O[C@@H](N3C=NC4=C3N=C(N)NC4=O)[C@H](O)[C@@H]2O)[C@@H](O)[C@H]1O
- GDP-L-fucose (MNXM1364175; chebi:17009), C16H25N5O15P2, charge 0, SMILES C[C@@H]1OC(OP(=O)(O)OP(=O)(O)OC[C@H]2O[C@@H](N3C=NC4=C3N=C(N)NC4=O)[C@H](O)[C@@H]2O)[C@@H](O)[C@H](O)[C@@H]1O
- molybdopterin (MNXM1365590; chebi:58698), C10H11N5O6PS2, charge -3, SMILES NC1=NC2=C(N[C@H]3C(S)=C([S-])[C@@H](COP(=O)([O-])[O-])O[C@H]3N2)C(=O)N1

The same reaction in each source database:
- VMH HMR_0909: GDP-L-fucose(2-) + Monofucosyllactoisooctaosylceramide => GDP + (Gal)4 (Glc)1 (GlcNAc)3 (LFuc)2 (Cer)1
